Methyl Donors of the Methionine Cycle in Gastrointestinal Infection and Inflammation
The Role of Methyl Donors of the Methionine Cycle in Gastrointestinal Infection and Inflammation. Joseph A. Vaccaro, et al. Healthcare (Basel). 2022 Jan;10(1):61. PMC8775811, F2

The methionine cycle. Methionine is converted to SAM by methionine adenosyltransferase (MAT) and subsequently used as a methyl donor in methyltransferase reactions. This yields SAH as a byproduct, hydrolyzed to homocysteine. Homocysteine is removed from the cycle by conversion to homocysteine thiolactone or through the trans-sulfuration pathway to cysteine. Alternatively, it is remethylated by one of two pathways: using methionine synthase with B12 as a cofactor and 5-methyltetrahydrofolate as a methyl donor or using betaine homocysteine methyltransferase and betaine as a methyl donor.
